# C1b-C1x:C2c+*-*+C1y:C1b-C1x; C1b-C1y:O2b+*+*-*+C1y+C1y:C2b-C1y; C2b-C1y:*-C1x:C1b+C2c-C1y+C2y; C2b-C1y:*-C1y:C1b+C2c-C1x+C1c; C2b-C1y:*-C1y:C1b+C2c-C1x+C1z; C2c-C1c:*-*:C1a+C1a+C2b-C1a+C1a+C1y; C2c-C1z:*-C2y:C1a+C1b+C2b-C1a+C1x+C1y; C2c-C2y:C1b+*-*+C1z:C1a+C2b-C2a+C1y
KEGG reaction class RC02993 (atom-type changes at the reaction centre, the different atoms and the matched atoms)

## Substrate-product pairs
- trans,trans-Farnesyl diphosphate / (+)-Sativene

## Reactions
- trans,trans-Farnesyl diphosphate <=> (+)-Sativene + Diphosphate (R10008)
